MNXR109121: R04794

Reaction: 5,6alpha-epoxy-5alpha-cholestane (MNXM6914) + H2O (WATER) = 5alpha-Cholestan-5alpha,6beta-diol (MNXM6941)
Mass and charge balanced.
Compounds:
- 5,6alpha-epoxy-5alpha-cholestane (MNXM6914; chebi:27634), C27H46O, charge 0, SMILES CC(C)CCC[C@@H](C)[C@H]1CC[C@H]2[C@@H]3C[C@@H]4O[C@@]45CCCC[C@]5(C)[C@H]3CC[C@]12C
- H2O (WATER; mnx:WATER), H2O, charge 0, SMILES [H]O[H]
- 5alpha-Cholestan-5alpha,6beta-diol (MNXM6941; keggC:C05424), C27H48O2, charge 0, SMILES CC(C)CCC[C@@H](C)[C@H]1CC[C@H]2[C@@H]3C[C@@H](O)[C@@]4(O)CCCC[C@]4(C)[C@H]3CC[C@]12C
EC numbers: 3.3.2.-

The same reaction in each source database:
- KEGG R04794: 5,6alpha-Epoxy-5alpha-cholestane + H2O <=> 5alpha-Cholestan-5alpha,6beta-diol
- ModelSEED rxn11623 (R04794): H2O + 5,6alpha-Epoxy-5alpha-cholestane = 5alpha-Cholestan-5alpha,6beta-diol
